Pathway figure: Proposed model of HPV E2-mediated suppression of innate immune signaling
Paper: Human papillomavirus E2 proteins suppress innate antiviral signaling pathways. Jin-Xin Li, et al. Front Immunol. 2025;16(NA). PMC12011818, F11
Possible Homo sapiens genes, matched automatically to the figure's text: MAVS, TLR3, CGAS, TBK1, IRF3, IFNAR2, IFNAR1, JAK1, STAT1, IRF9, STAT2

Caption: Proposed model of HPV E2-mediated suppression of innate immune signaling. Upon infection, RIG-I/MDA5-MAVS, TLR3-TRIF, cGAS-STING, and JAK-STAT pathways are activated to induce the expression of IFNs and ISGs. HPV E2 disrupts these pathways by targeting core signaling molecules, thereby inhibiting signalosome formation and suppressing of IRF3 phosphorylation and nuclear translocation. In addition, HPV E2 inhibits the JAK-STAT pathway by interacting with STAT1, STAT2, and IRF9, preventing ISGF3 complex assembly and nuclear translocation. Together, these mechanisms suppress IFN production and ISG induction, thereby dampening antiviral immunity and promoting viral replication
